L-lysine biosynthesis via DAP pathway in Staphylococcus aureus (strain JH9)

Class: Amino-acid biosynthesis

Sub-pathway: (S)-tetrahydrodipicolinate from L-aspartate
Step 3 of 4: 4-hydroxy-tetrahydrodipicolinate synthase, gene dapA (SaurJH9_1456), UniProt A5ISS7, EC 4.3.3.7
  L-aspartate 4-semialdehyde + pyruvate = (2S,4S)-4-hydroxy-2,3,4,5-tetrahydrodipicolinate + H2O + H(+) [RHEA:34171]
  Location: Cytoplasm
  Evidence for the pathway: by sequence model
Step 4 of 4: 4-hydroxy-tetrahydrodipicolinate reductase, gene dapB (SaurJH9_1457), UniProt A5ISS8, EC 1.17.1.8
  (S)-2,3,4,5-tetrahydrodipicolinate + NAD(+) + H2O = (2S,4S)-4-hydroxy-2,3,4,5-tetrahydrodipicolinate + NADH + H(+) [RHEA:35323]
  (S)-2,3,4,5-tetrahydrodipicolinate + NADP(+) + H2O = (2S,4S)-4-hydroxy-2,3,4,5-tetrahydrodipicolinate + NADPH + H(+) [RHEA:35331]
  Location: Cytoplasm
  Function: Catalyzes the conversion of 4-hydroxy-tetrahydrodipicolinate (HTPA) to tetrahydrodipicolinate.
  Evidence for the pathway: by sequence model

Sub-pathway: LL-2,6-diaminopimelate from (S)-tetrahydrodipicolinate (acetylase route)
Step 1 of 3: 2,3,4,5-tetrahydropyridine-2,6-dicarboxylate N-acetyltransferase, gene dapH (SaurJH9_1458), UniProt A5ISS9, EC 2.3.1.89
  (S)-2,3,4,5-tetrahydrodipicolinate + acetyl-CoA + H2O = L-2-acetamido-6-oxoheptanedioate + CoA [RHEA:13085]
  Function: Catalyzes the transfer of an acetyl group from acetyl-CoA to tetrahydrodipicolinate.
  Evidence for the pathway: by sequence model
